SNAI2: innate immunity interactions
Curated in InnateDB. Organism: Homo sapiens.

AHR interacts with SNAI2 (physical association; SNAI2 dna). anti bait coimmunoprecipitation, epithelial cell, palate, PMID 26971374
AHR interacts with SNAI2 (physical association; SNAI2 dna). chromatin immunoprecipitation assay, epithelial cell, palate, PMID 26971374
SNAI2 interacts with CDH1 (transcriptional regulation). chromatin immunoprecipitation assays, kidney cell line, PMID 16849535
SNAI2 interacts with CDH1 (transcriptional regulation; CDH1 dna). chromatin immunoprecipitation assays, kidney cell line, PMID 16849535
SNAI2 physically interacts with SSX7 (physical interaction). anti tag coimmunoprecipitation, kidney cell line, PMID 16849535
TRIM23 interacts with SNAI2 (physical association). two hybrid, PMID 25416956